TLR5
Organism: Homo sapiens
Protein name: Toll-like receptor 5

Ligands in cell-cell communication lists:
1. ZG16B (Pancreatic adenocarcinoma up-regulated factor): listed by CellTalkDB, Cellinker (via LIANA), ConnectomeDB2025, ICELLNET v2, LIANA consensus, LRdb, NicheNet v2, OmniPath ligrecextra, Ramilowski 2015, connectomeDB2020, iTALK; Innate immune: TLR; secreted ligand; literature supported; PMID 20802527